Possible Homo sapiens genes, matched automatically to the figure's text: SHLD1, SHLD3, SHLD2, PARP3, RIF1, APLF, PAXX, XRCC4, PARP1, RNF8, ATR, RAD52, PARP2, EXO1, ERCC1, ATM, BRCA1, BLM, FANCD2, ZEB1, DUT, USP7, BARD1, BRCA2, PALB2, RAD51, TWIST1, PARG, XRCC1

Caption: Influence of epithelial to mesenchymal transition (EMT) on the modulation of the DNA repair pathway choice. This schematic representation describes the strong complexity of the modulation of the DNA damage response (DDR) signaling (in gray) as well as the four major DNA double‐strand break repair pathways: c‐NHEJ (in blue), SSA (in yellow), HR (in orange) and TMEJ (in red). This regulation occurs from the DDR signaling, to orientate the repair toward one of these four pathways. Other factors external to the DNA repair pathways (in purple) influence this choice, notably by post‐translational modification (phosphorylation, PARylation, ubiquitination). As shown in this figure, EMT factors (in green) are key modulators of pathways choice
Paper: Role of EMT in the DNA damage response, double‐strand break repair pathway choice and its implications in cancer treatment. Caroline Moyret‐Lalle, et al. Cancer Sci. 2022 Jul;113(7):2214-2223. PMC9277259, F1
Pathway figure: EMT in the DNA damage response, double‐strand break repair pathway choice and its implications in cancer treatment
